Category: Treg(diff)
Organism: Homo sapiens
Source: CellTypist, cell subtype

Members (7):
- CCR7, CD27, HLA-B, IKZF4, RPS26, S100A4, TSC22D3